Reaction: H2O + Dihydroneopterin triphosphate <-> Diphosphate + Dihydroneopterin phosphate (SABIO-RK)

Arabidopsis thaliana: In phosphorous-containing anhydrides (EC 3.6.1), NUDT1 (Q9CA40). Source: A nudix enzyme removes pyrophosphate from dihydroneopterin triphosphate in the folate synthesis pathway of bacteria and plants (PMID 15611104).
  H2O + Dihydroneopterin triphosphate => Diphosphate + Dihydroneopterin phosphate; cofactor Mg2+; rate law Michaelis-Menten; recombinant; pH 8, 30 °C; kcat 0.0006 s^-1, concentration(Mg2+) 0.001 M, Km(Dihydroneopterin triphosphate) 0.000147 ± 6e-06 M, kcat/Km(Dihydroneopterin triphosphate) 4.1 M^-1 s^-1, Vmax 3.333e-08 ± 1.667e-09 mol s^-1 g^-1, specific enz. activity 2.833e-08 mol s^-1 g^-1
Lactococcus lactis subsp. cremoris: In phosphorous-containing anhydrides (EC 3.6.1), folQ (D8KIT5). Source: A nudix enzyme removes pyrophosphate from dihydroneopterin triphosphate in the folate synthesis pathway of bacteria and plants (PMID 15611104).
  Dihydroneopterin triphosphate + H2O => Diphosphate + Dihydroneopterin phosphate; cofactor Mg2+; rate law Michaelis-Menten; recombinant; pH 8, 30 °C; Vmax 1.083e-05 ± 1.833e-06 mol s^-1 g^-1, concentration(Mg2+) 0.001 M, kcat/Km(Dihydroneopterin triphosphate) 1e+05 M^-1 s^-1, kcat 0.21 ± 0.04 s^-1, Km(Dihydroneopterin triphosphate) 2.1e-06 ± 5e-07 M